MNXR175824: RXN-10768.c

Reaction: S-adenosyl-L-homocysteine + methyl (-)-jasmonate = S-adenosyl-L-methionine + a jasmonate
Mass and charge balanced.
EC numbers: 2.1.1.141 (jasmonate O-methyltransferase)

The same reaction in each source database:
- ModelSEED rxn21108 (RXN-10768.c): S-Adenosyl-L-methionine + Jasmonic-Acids = S-Adenosyl-homocysteine + Methyl-Jasmonates
